A KEGG ortholog group

Pathways
Two-component system (map02020)

Name of this ortholog: Cu(I)/Ag(I) efflux system periplasmic protein CusF
KEGG ortholog K07810
Symbol: cusF

Genes in model organisms
Escherichia coli K-12 MG1655: cusF

Cross-references
COG: COG5569
TC: 2.A.6.1.4

References
Bagai I et al. Substrate-linked conformational change in the periplasmic component of a Cu(I)/Ag(I) efflux system. J Biol Chem 282:35695-702 (2007) PMID:17893146
Outten FW et al. The independent cue and cus systems confer copper tolerance during aerobic and anaerobic growth in Escherichia coli. J Biol Chem 276:30670-7 (2001) PMID:11399769
